Equation: uridine(2552) in 23S rRNA + S-adenosyl-L-methionine = 2'-O-methyluridine(2552) in 23S rRNA + S-adenosyl-L-homocysteine + H(+)
Left side:
- uridine(2552) in 23S rRNA: GENERIC:10202; reactive part UMP residue (CHEBI:65315, position 2552)
- S-adenosyl-L-methionine [S-adenosyl-L-methionine zwitterion]: CHEBI:59789; formula C15H23N6O5S, charge 1; SMILES C[S+](CC[C@H]([NH3+])C(=O)[O-])C[C@H]1O[C@@H](n2cnc3c(N)ncnc32)[C@H](O)[C@@H]1O
Right side:
- 2'-O-methyluridine(2552) in 23S rRNA: GENERIC:10203; reactive part 2'-O-methyluridine 5'-phosphate residue (CHEBI:74478, position 2552)
- S-adenosyl-L-homocysteine [S-adenosyl-L-homocysteine zwitterion]: CHEBI:57856; formula C14H20N6O5S, charge 0; SMILES Nc1ncnc2c1ncn2[C@@H]1O[C@H](CSCC[C@H]([NH3+])C(=O)[O-])[C@@H](O)[C@H]1O
- H(+) [hydron]: CHEBI:15378; formula H, charge 1; SMILES [H+]
Reaction SMILES (left to right): *O[C@H]1[C@@H](O)[C@H](N2C=CC(=O)NC2=O)O[C@@H]1COP(*)(=O)[O-].C[S+](CC[C@H]([NH3+])C(=O)[O-])C[C@H]1O[C@@H](N2C=NC3=C2N=CN=C3N)[C@H](O)[C@@H]1O>>*O[C@H]1[C@@H](OC)[C@H](N2C=CC(=O)NC2=O)O[C@@H]1COP(*)(=O)[O-].NC1=NC=NC2=C1N=CN2[C@@H]1O[C@H](CSCC[C@H]([NH3+])C(=O)[O-])[C@@H](O)[C@H]1O.[H+]
Status: approved, chemically balanced.
Specific form of: a uridine in rRNA + S-adenosyl-L-methionine = a 2'-O-methyluridine in rRNA + S-adenosyl-L-homocysteine + H(+) (RHEA:54152)

Enzymes curated in Swiss-Prot (407 proteins, 407 organisms):
- Escherichia coli (strain K12): rlmE (P0C0R7; experimental; PMID:10748051)
- Acidiphilium cryptum (strain JF-5): rlmE (A5G029; by sequence model)
- Acidithiobacillus ferrooxidans (strain ATCC 23270 / DSM 14882 / CIP 104768 / NCIMB 8455) (Ferrobacillus ferrooxidans (strain ATCC 23270)): rlmE (B7J8G6; by sequence model)
- Acidithiobacillus ferrooxidans (strain ATCC 53993 / BNL-5-31) (Leptospirillum ferrooxidans (ATCC 53993)): rlmE (B5ENR5; by sequence model)
- Acidovorax sp. (strain JS42): rlmE (A1W8H0; by sequence model)
- Acinetobacter baumannii (strain AB0057): rlmE (B7I636; by sequence model)
- Acinetobacter baumannii (strain AB307-0294): rlmE (B7GY18; by sequence model)
- Acinetobacter baumannii (strain ACICU): rlmE (B2HXD3; by sequence model)
- Acinetobacter baumannii (strain ATCC 17978 / DSM 105126 / CIP 53.77 / LMG 1025 / NCDC KC755 / 5377): rlmE (A3M851; by sequence model)
- Acinetobacter baumannii (strain AYE): rlmE (B0VEE9; by sequence model)
- Acinetobacter baumannii (strain SDF): rlmE (B0VSM4; by sequence model)
- Acinetobacter baylyi (strain ATCC 33305 / BD413 / ADP1): rlmE (Q6F8N1; by sequence model)
- Actinobacillus pleuropneumoniae serotype 3 (strain JL03): rlmE (B0BUF3; by sequence model)
- Actinobacillus pleuropneumoniae serotype 5b (strain L20): rlmE (A3MZW0; by sequence model)
- Actinobacillus pleuropneumoniae serotype 7 (strain AP76): rlmE (B3H123; by sequence model)
- Actinobacillus succinogenes (strain ATCC 55618 / DSM 22257 / CCUG 43843 / 130Z): rlmE (A6VPC2; by sequence model)
- Aeromonas hydrophila subsp. hydrophila (strain ATCC 7966 / DSM 30187 / BCRC 13018 / CCUG 14551 / JCM 1027 / KCTC 2358 / NCIMB 9240 / NCTC 8049): rlmE (A0KNF1; by sequence model)
- Aeromonas salmonicida (strain A449): rlmE (A4SJQ7; by sequence model)
- Afipia carboxidovorans (strain ATCC 49405 / DSM 1227 / KCTC 32145 / OM5) (Oligotropha carboxidovorans): rlmE (B6JHM9; by sequence model)
- Agrobacterium fabrum (strain C58 / ATCC 33970) (Agrobacterium tumefaciens (strain C58)): rlmE (Q8UHR0; by sequence model)
- Albidiferax ferrireducens (strain ATCC BAA-621 / DSM 15236 / T118) (Rhodoferax ferrireducens): rlmE (Q21WW8; by sequence model)
- Alcanivorax borkumensis (strain ATCC 700651 / DSM 11573 / NCIMB 13689 / SK2): rlmE (Q0VSS9; by sequence model)
- Aliivibrio fischeri (strain ATCC 700601 / ES114) (Vibrio fischeri): rlmE (Q5E7M3; by sequence model)
- Aliivibrio fischeri (strain MJ11) (Vibrio fischeri): rlmE (B5FA72; by sequence model)
- Aliivibrio salmonicida (strain LFI1238) (Vibrio salmonicida (strain LFI1238)): rlmE (B6END5; by sequence model)
- Alkalilimnicola ehrlichii (strain ATCC BAA-1101 / DSM 17681 / MLHE-1): rlmE (Q0A769; by sequence model)
- Anaeromyxobacter dehalogenans (strain 2CP-C): rlmE (Q2IPT3; by sequence model)
- Anaeromyxobacter sp. (strain Fw109-5): rlmE (A7H9A5; by sequence model)
- Anaplasma marginale (strain Florida): rlmE (B9KIP4; by sequence model)
- Anaplasma marginale (strain St. Maries): rlmE (Q5PAN0; by sequence model)
- Anaplasma phagocytophilum (strain HZ): rlmE (Q2GKK2; by sequence model)
- Archaeoglobus fulgidus (strain ATCC 49558 / DSM 4304 / JCM 9628 / NBRC 100126 / VC-16): rlmE (O28228; by sequence model)
- Aromatoleum aromaticum (strain DSM 19018 / LMG 30748 / EbN1) (Azoarcus sp. (strain EbN1)): rlmE (Q5P1G0; by sequence model)
- Azoarcus olearius: rlmE (A1K598; by sequence model)
- Azorhizobium caulinodans (strain ATCC 43989 / DSM 5975 / JCM 20966 / LMG 6465 / NBRC 14845 / NCIMB 13405 / ORS 571): rlmE (A8II77; by sequence model)
- Azotobacter vinelandii (strain DJ / ATCC BAA-1303): rlmE (C1DFL6; by sequence model)
- Bartonella bacilliformis (strain ATCC 35685 / KC583 / Herrer 020/F12,63): rlmE (A1URN3; by sequence model)
- Bartonella henselae (strain ATCC 49882 / DSM 28221 / CCUG 30454 / Houston 1) (Rochalimaea henselae): rlmE (Q6G4Z3; by sequence model)
- Bartonella quintana (strain Toulouse) (Rochalimaea quintana): rlmE (Q6G0S9; by sequence model)
- Bartonella tribocorum (strain DSM 28219 / CCUG 45778 / CIP 105476 / IBS 506): rlmE (A9IMA1; by sequence model)
- Baumannia cicadellinicola subsp. Homalodisca coagulata: rlmE (Q1LSK2; by sequence model)
- Bdellovibrio bacteriovorus (strain ATCC 15356 / DSM 50701 / NCIMB 9529 / HD100): rlmE (Q6MN40; by sequence model)
- Blochmanniella floridana: rlmE (Q7VQM8; by sequence model)
- Blochmanniella pennsylvanica (strain BPEN): rlmE (Q493U3; by sequence model)
- Bordetella avium (strain 197N): rlmE (Q2KVR5; by sequence model)
- Bordetella bronchiseptica (strain ATCC BAA-588 / NCTC 13252 / RB50) (Alcaligenes bronchisepticus): rlmE (Q7WMD3; by sequence model)
- Bordetella parapertussis (strain 12822 / ATCC BAA-587 / NCTC 13253): rlmE (Q7W8R6; by sequence model)
- Bordetella pertussis (strain Tohama I / ATCC BAA-589 / NCTC 13251): rlmE (Q7VZ56; by sequence model)
- Bordetella petrii (strain ATCC BAA-461 / DSM 12804 / CCUG 43448 / CIP 107267 / Se-1111R): rlmE (A9HYV0; by sequence model)
- Borrelia duttonii (strain Ly): rlmE (B5RLD9; by sequence model)
- Borrelia garinii subsp. bavariensis (strain ATCC BAA-2496 / DSM 23469 / PBi) (Borreliella bavariensis): rlmE (Q661V2; by sequence model)
- Borrelia recurrentis (strain A1): rlmE (B5RRD2; by sequence model)
- Borreliella afzelii (strain PKo) (Borrelia afzelii): rlmE (Q0SNJ8; by sequence model)
- Borreliella burgdorferi (strain ATCC 35210 / DSM 4680 / CIP 102532 / B31) (Borrelia burgdorferi): rlmE (O51293; by sequence model)
- Borreliella burgdorferi (strain ZS7) (Borrelia burgdorferi): rlmE (B7J1P0; by sequence model)
- Brachyspira hyodysenteriae (strain ATCC 49526 / WA1): rlmE (C0QX75; by sequence model)
- Bradyrhizobium diazoefficiens (strain JCM 10833 / BCRC 13528 / IAM 13628 / NBRC 14792 / USDA 110): rlmE (Q89N72; by sequence model)
- Bradyrhizobium sp. (strain BTAi1 / ATCC BAA-1182): rlmE (A5EHP2; by sequence model)
- Bradyrhizobium sp. (strain ORS 278): rlmE (A4YSS3; by sequence model)
- Brucella abortus (strain 2308): rlmE (Q2YKU4; by sequence model)
- Brucella abortus (strain S19): rlmE (B2SAY0; by sequence model)
- Brucella abortus biovar 1 (strain 9-941): rlmE (Q578H4; by sequence model)
- Brucella anthropi (strain ATCC 49188 / DSM 6882 / CCUG 24695 / JCM 21032 / LMG 3331 / NBRC 15819 / NCTC 12168 / Alc 37) (Ochrobactrum anthropi): rlmE (A6X5L4; by sequence model)
- Brucella canis (strain ATCC 23365 / NCTC 10854 / RM-666): rlmE (A9MBW8; by sequence model)
- Brucella melitensis biotype 1 (strain ATCC 23456 / CCUG 17765 / NCTC 10094 / 16M): rlmE (Q8YCD5; by sequence model)
- Brucella melitensis biotype 2 (strain ATCC 23457): rlmE (C0RLJ5; by sequence model)
- Brucella ovis (strain ATCC 25840 / 63/290 / NCTC 10512): rlmE (A5VUZ8; by sequence model)
- Brucella suis (strain ATCC 23445 / NCTC 10510): rlmE (A9WYY2; by sequence model)
- Brucella suis biovar 1 (strain 1330): rlmE (Q8FVY1; by sequence model)
- Buchnera aphidicola subsp. Acyrthosiphon pisum (strain APS) (Acyrthosiphon pisum symbiotic bacterium): rlmE (P57463; by sequence model)
- Buchnera aphidicola subsp. Baizongia pistaciae (strain Bp): rlmE (Q89AF1; by sequence model)
- Buchnera aphidicola subsp. Cinara cedri (strain Cc): rlmE (Q057J5; by sequence model)
- Buchnera aphidicola subsp. Schizaphis graminum (strain Sg): rlmE (Q8K9G7; by sequence model)
- Burkholderia ambifaria (strain ATCC BAA-244 / DSM 16087 / CCUG 44356 / LMG 19182 / AMMD) (Burkholderia cepacia (strain AMMD)): rlmE (Q0BGJ2; by sequence model)
- Burkholderia ambifaria (strain MC40-6): rlmE (B1YMW2; by sequence model)
- Burkholderia cenocepacia (strain ATCC BAA-245 / DSM 16553 / LMG 16656 / NCTC 13227 / J2315 / CF5610) (Burkholderia cepacia (strain J2315)): rlmE (B4E5F3; by sequence model)
- Burkholderia cenocepacia (strain HI2424): rlmE (A0K6C1; by sequence model)
- Burkholderia lata (strain ATCC 17760 / DSM 23089 / LMG 22485 / NCIMB 9086 / R18194 / 383): rlmE (Q39HN2; by sequence model)
- Burkholderia mallei (strain ATCC 23344): rlmE (Q62L80; by sequence model)
- Burkholderia mallei (strain NCTC 10229): rlmE (A2S3Q7; by sequence model)
- Burkholderia mallei (strain NCTC 10247): rlmE (A3MIQ3; by sequence model)
- Burkholderia mallei (strain SAVP1): rlmE (A1V319; by sequence model)
- Burkholderia multivorans (strain ATCC 17616 / 249): rlmE (A9ACL8; by sequence model)
- Burkholderia orbicola (strain AU 1054): rlmE (Q1BXD0; by sequence model)
- Burkholderia orbicola (strain MC0-3): rlmE (B1JZE9; by sequence model)
- Burkholderia pseudomallei (strain 1106a): rlmE (A3NTW3; by sequence model)
- Burkholderia pseudomallei (strain 1710b): rlmE (Q3JTT5; by sequence model)
- Burkholderia pseudomallei (strain 668): rlmE (A3N853; by sequence model)
- Burkholderia pseudomallei (strain K96243): rlmE (Q63V86; by sequence model)
- Burkholderia thailandensis (strain ATCC 700388 / DSM 13276 / CCUG 48851 / CIP 106301 / E264): rlmE (Q2SUW0; by sequence model)
- Burkholderia vietnamiensis (strain G4 / LMG 22486) (Burkholderia cepacia (strain R1808)): rlmE (A4JDA6; by sequence model)
- Caulobacter sp. (strain K31): rlmE (B0T8J6; by sequence model)
- Caulobacter vibrioides (strain ATCC 19089 / CIP 103742 / CB 15) (Caulobacter crescentus): rlmE (Q9A7V4; by sequence model)
- Cellvibrio japonicus (strain Ueda107) (Pseudomonas fluorescens subsp. cellulosa): rlmE (B3PLQ4; by sequence model)
- Cenarchaeum symbiosum (strain A): rlmE (A0RV28; by sequence model)
- Cereibacter sphaeroides (strain ATCC 17023 / DSM 158 / JCM 6121 / CCUG 31486 / LMG 2827 / NBRC 12203 / NCIMB 8253 / ATH 2.4.1.) (Rhodobacter sphaeroides): rlmE (Q3J2Q5; by sequence model)
- Cereibacter sphaeroides (strain ATCC 17029 / ATH 2.4.9) (Rhodobacter sphaeroides): rlmE (A3PJK8; by sequence model)
- Chelativorans sp. (strain BNC1): rlmE (Q11L51; by sequence model)
- Chromobacterium violaceum (strain ATCC 12472 / DSM 30191 / JCM 1249 / CCUG 213 / NBRC 12614 / NCIMB 9131 / NCTC 9757 / MK): rlmE (Q7NRI3; by sequence model)
- Chromohalobacter israelensis (strain ATCC BAA-138 / DSM 3043 / CIP 106854 / NCIMB 13768 / 1H11) (Chromohalobacter salexigens): rlmE (Q1QSY2; by sequence model)
- Citrobacter koseri (strain ATCC BAA-895 / CDC 4225-83 / SGSC4696): rlmE (A8AQ68; by sequence model)
- Colwellia psychrerythraea (strain 34H / ATCC BAA-681) (Vibrio psychroerythus): rlmE (Q47YJ3; by sequence model)
- Coxiella burnetii (strain CbuG_Q212) (Coxiella burnetii (strain Q212)): rlmE (B6IZD5; by sequence model)
- Coxiella burnetii (strain CbuK_Q154) (Coxiella burnetii (strain Q154)): rlmE (B6J802; by sequence model)
- Coxiella burnetii (strain Dugway 5J108-111): rlmE (A9KGE6; by sequence model)
- Coxiella burnetii (strain RSA 331 / Henzerling II): rlmE (A9N8M5; by sequence model)
- Coxiella burnetii (strain RSA 493 / Nine Mile phase I): rlmE (Q83BY4; by sequence model)
- Cronobacter sakazakii (strain ATCC BAA-894) (Enterobacter sakazakii): rlmE (A7MIM8; by sequence model)
- Cupriavidus metallidurans (strain ATCC 43123 / DSM 2839 / NBRC 102507 / CH34) (Ralstonia metallidurans): rlmE (Q1LLA8; by sequence model)
- Cupriavidus necator (strain ATCC 17699 / DSM 428 / KCTC 22496 / NCIMB 10442 / H16 / Stanier 337) (Ralstonia eutropha): rlmE (Q0K8Y4; by sequence model)
- Cupriavidus pinatubonensis (strain JMP 134 / LMG 1197) (Cupriavidus necator (strain JMP 134)): rlmE (Q46Z98; by sequence model)
- Cupriavidus taiwanensis (strain DSM 17343 / BCRC 17206 / CCUG 44338 / CIP 107171 / LMG 19424 / R1) (Ralstonia taiwanensis (strain LMG 19424)): rlmE (B3R1S2; by sequence model)
- Dechloromonas aromatica (strain RCB): rlmE (Q47HI2; by sequence model)
- Delftia acidovorans (strain DSM 14801 / SPH-1): rlmE (A9BML0; by sequence model)
- Desulfatibacillum aliphaticivorans: rlmE (B8FL12; by sequence model)
- Desulforapulum autotrophicum (strain ATCC 43914 / DSM 3382 / VKM B-1955 / HRM2) (Desulfobacterium autotrophicum): rlmE (C0QGP2; by sequence model)
- Desulfosudis oleivorans (strain DSM 6200 / JCM 39069 / Hxd3) (Desulfococcus oleovorans): rlmE (A8ZT18; by sequence model)
- Desulfotalea psychrophila (strain LSv54 / DSM 12343): rlmE (Q6AJ42; by sequence model)
- Dichelobacter nodosus (strain VCS1703A): rlmE (A5EXB6; by sequence model)
- Ectopseudomonas mendocina (strain ymp) (Pseudomonas mendocina): rlmE (A4XYE8; by sequence model)
- Edwardsiella ictaluri (strain 93-146): rlmE (C5BFB0; by sequence model)
- Ehrlichia canis (strain Jake): rlmE (Q3YRW8)
- Ehrlichia chaffeensis (strain ATCC CRL-10679 / Arkansas): rlmE (Q2GGT6; by sequence model)
- Ehrlichia ruminantium (strain Gardel): rlmE (Q5FH15)
- Ehrlichia ruminantium (strain Welgevonden): rlmE (Q5FEH6)
- Ehrlichia sennetsu (strain ATCC VR-367 / Miyayama) (Neorickettsia sennetsu): rlmE (Q2GDL7; by sequence model)
- Enterobacter sp. (strain 638): rlmE (A4WEZ0; by sequence model)
- Erwinia tasmaniensis (strain DSM 17950 / CFBP 7177 / CIP 109463 / NCPPB 4357 / Et1/99): rlmE (B2VGT0; by sequence model)
- Erythrobacter litoralis (strain HTCC2594): rlmE (Q2N843; by sequence model)
- Escherichia coli (strain 55989 / EAEC): rlmE (B7LHP2; by sequence model)
- Escherichia coli (strain ATCC 8739 / DSM 1576 / NBRC 3972 / NCIMB 8545 / WDCM 00012 / Crooks): rlmE (B1IQU4; by sequence model)
- Escherichia coli (strain K12 / DH10B): rlmE (B1XGY9; by sequence model)
- Escherichia coli (strain K12 / MC4100 / BW2952): rlmE (C4ZSR8; by sequence model)
- Escherichia coli (strain SE11): rlmE (B6I1Q2; by sequence model)
- Escherichia coli (strain SMS-3-5 / SECEC): rlmE (B1LFS9; by sequence model)
- Escherichia coli (strain UTI89 / UPEC): rlmE (Q1R6F9; by sequence model)
- Escherichia coli O127:H6 (strain E2348/69 / EPEC): rlmE (B7UJ72; by sequence model)
- Escherichia coli O139:H28 (strain E24377A / ETEC): rlmE (A7ZS75; by sequence model)
- Escherichia coli O157:H7: rlmE (P0C0R8; by sequence model)
- Escherichia coli O157:H7 (strain EC4115 / EHEC): rlmE (B5YS68; by sequence model)
- Escherichia coli O17:K52:H18 (strain UMN026 / ExPEC): rlmE (B7NDG3; by sequence model)
- Escherichia coli O1:K1 / APEC: rlmE (A1AG82; by sequence model)
- Escherichia coli O45:K1 (strain S88 / ExPEC): rlmE (B7MBU8; by sequence model)
- Escherichia coli O6:H1 (strain CFT073 / ATCC 700928 / UPEC): rlmE (P0C0R9; by sequence model)
- Escherichia coli O6:K15:H31 (strain 536 / UPEC): rlmE (Q0TCT1; by sequence model)
- Escherichia coli O7:K1 (strain IAI39 / ExPEC): rlmE (B7NKP6; by sequence model)
- Escherichia coli O8 (strain IAI1): rlmE (B7M085; by sequence model)
- Escherichia coli O81 (strain ED1a): rlmE (B7N363; by sequence model)
- Escherichia coli O9:H4 (strain HS): rlmE (A8A4Z3; by sequence model)
- Escherichia fergusonii (strain ATCC 35469 / DSM 13698 / CCUG 18766 / IAM 14443 / JCM 21226 / LMG 7866 / NBRC 102419 / NCTC 12128 / CDC 0568-73): rlmE (B7LR46; by sequence model)
- Francisella philomiragia subsp. philomiragia (strain ATCC 25017 / CCUG 19701 / FSC 153 / O#319-036): rlmE (B0TZQ8; by sequence model)
- Francisella tularensis subsp. holarctica (strain FTNF002-00 / FTA): rlmE (A7NAC9; by sequence model)
- Francisella tularensis subsp. holarctica (strain LVS): rlmE (Q2A4Z7; by sequence model)
- Francisella tularensis subsp. holarctica (strain OSU18): rlmE (Q0BNB8; by sequence model)
- Francisella tularensis subsp. mediasiatica (strain FSC147): rlmE (B2SF85; by sequence model)
- Francisella tularensis subsp. novicida (strain ATCC 15482 / CCUG 33449 / U112): rlmE (A0Q526; by sequence model)
- Francisella tularensis subsp. tularensis (strain FSC 198): rlmE (Q14HT5; by sequence model)
- Francisella tularensis subsp. tularensis (strain SCHU S4 / Schu 4): rlmE (Q5NGD3; by sequence model)
- Francisella tularensis subsp. tularensis (strain WY96-3418): rlmE (A4IYP4; by sequence model)
- Gillisella ampelina (strain ATCC BAA-846 / DSM 112012 / S4) (Agrobacterium vitis): rlmE (B9JSD2; by sequence model)
- Glaesserella parasuis serovar 5 (strain SH0165) (Haemophilus parasuis): rlmE (B8F4C0; by sequence model)
- Gluconobacter oxydans (strain 621H) (Gluconobacter suboxydans): rlmE (Q5FNQ1; by sequence model)
- Granulibacter bethesdensis (strain ATCC BAA-1260 / CGDNIH1): rlmE (Q0BT08; by sequence model)
- Haemophilus ducreyi (strain 35000HP / ATCC 700724): rlmE (Q7VLF2; by sequence model)
- Haemophilus influenzae (strain 86-028NP): rlmE (Q4QKJ2; by sequence model)
- Haemophilus influenzae (strain ATCC 51907 / DSM 11121 / KW20 / Rd): rlmE (P45162; by sequence model)
- Hahella chejuensis (strain KCTC 2396): rlmE (Q2SMM1; by sequence model)
- Haloarcula marismortui (strain ATCC 43049 / DSM 3752 / JCM 8966 / VKM B-1809) (Halobacterium marismortui): rlmE (Q5UYP9; by sequence model)
- Halobacterium salinarum (strain ATCC 29341 / DSM 671 / R1): rlmE (B0R7G3; by sequence model)
- Halobacterium salinarum (strain ATCC 700922 / JCM 11081 / NRC-1) (Halobacterium halobium): rlmE (Q9HN40; by sequence model)
- Haloquadratum walsbyi (strain DSM 16790 / HBSQ001): rlmE (Q18E61; by sequence model)
- Halorhodospira halophila (strain DSM 244 / SL1) (Ectothiorhodospira halophila (strain DSM 244 / SL1)): rlmE (A1WXX3; by sequence model)
- Halorubrum lacusprofundi (strain ATCC 49239 / DSM 5036 / JCM 8891 / ACAM 34): rlmE (B9LSX2; by sequence model)
- Hamiltonella defensa subsp. Acyrthosiphon pisum (strain 5AT): rlmE (C4K7K8; by sequence model)
- Herminiimonas arsenicoxydans: rlmE (A4G4B0; by sequence model)
- Histophilus somni (strain 129Pt) (Haemophilus somnus): rlmE (Q0I2R1; by sequence model)
- Hydrogenovibrio crunogenus (strain DSM 25203 / XCL-2) (Thiomicrospira crunogena): rlmE (Q31HG6; by sequence model)
- Hyphomonas neptunium (strain ATCC 15444): rlmE (Q0C187; by sequence model)
- Idiomarina loihiensis (strain ATCC BAA-735 / DSM 15497 / L2-TR): rlmE (Q5QXK8; by sequence model)
- Jannaschia sp. (strain CCS1): rlmE (Q28QW4; by sequence model)
- Janthinobacterium sp. (strain Marseille) (Minibacterium massiliensis): rlmE (A6T081; by sequence model)
- Klebsiella pneumoniae subsp. pneumoniae (strain ATCC 700721 / MGH 78578): rlmE (A6TEJ8; by sequence model)
- Klebsiella variicola (strain 342) (Klebsiella pneumoniae): rlmE (B5XSW2; by sequence model)
- Lawsonia intracellularis (strain PHE/MN1-00): rlmE (Q1MRQ0; by sequence model)
- Legionella pneumophila (strain Corby): rlmE (A5IHX0; by sequence model)
- Legionella pneumophila (strain Lens): rlmE (Q5WT13; by sequence model)
- Legionella pneumophila (strain Paris): rlmE (Q5X1A0; by sequence model)
- Legionella pneumophila subsp. pneumophila (strain Philadelphia 1 / ATCC 33152 / DSM 7513): rlmE (Q5ZRT1; by sequence model)
- Leptothrix cholodnii (strain ATCC 51168 / LMG 8142 / SP-6) (Leptothrix discophora (strain SP-6)): rlmE (B1XXG3; by sequence model)
- Magnetococcus marinus (strain ATCC BAA-1437 / JCM 17883 / MC-1): rlmE (A0LC14; by sequence model)
- Mannheimia succiniciproducens (strain KCTC 0769BP / MBEL55E): rlmE (Q65TZ0; by sequence model)
- Maricaulis maris (strain MCS10) (Caulobacter maris): rlmE (Q0AQH3; by sequence model)
- Maridesulfovibrio salexigens (strain ATCC 14822 / DSM 2638 / NCIMB 8403 / VKM B-1763) (Desulfovibrio salexigens): rlmE (C6C068; by sequence model)
- Marinobacter nauticus (strain ATCC 700491 / DSM 11845 / VT8) (Marinobacter aquaeolei): rlmE (A1TXM4; by sequence model)
- Mesorhizobium japonicum (strain LMG 29417 / CECT 9101 / MAFF 303099) (Mesorhizobium loti (strain MAFF 303099)): rlmE (Q983F8; by sequence model)
- Methanobrevibacter smithii (strain ATCC 35061 / DSM 861 / OCM 144 / PS): rlmE (A5UKI5; by sequence model)
- Methanocaldococcus jannaschii (strain ATCC 43067 / DSM 2661 / JAL-1 / JCM 10045 / NBRC 100440) (Methanococcus jannaschii): rlmE (Q58771; by sequence model)
- Methanocella arvoryzae (strain DSM 22066 / NBRC 105507 / MRE50): rlmE (Q0W1F9; by sequence model)
- Methanococcoides burtonii (strain DSM 6242 / NBRC 107633 / OCM 468 / ACE-M): rlmE (Q12WR3; by sequence model)

Enzyme classification: EC 2.1.1.166, 23S rRNA (uridine(2552)-2'-O)-methyltransferase
Gene Ontology function: GO:0008650 rRNA (uridine-2'-O-ribose)-methyltransferase activity
Cross-references: EcoCyc RXN-11845; MetaCyc RXN-11845
Comment: The 2'-O-methylation takes place at the universally conserved U2552 in the A loop of 23S rRNA.
Rhea entry RHEA:42720. (part 1 of 2)
